snrpc (ZFIN:ZDB-GENE-020419-26)
Organism: Danio rerio
Type: Gene Ontology causal activity model

Annotated activities:
- snrpc acts causally upstream of or within regulation of alternative mRNA splicing, via spliceosome [mutant phenotype: PMID 21468032]